Organism: Mus musculus

Receptors in cell-cell communication lists:
- Slc27a2 (Long-chain fatty acid transport protein 2): listed by MEBOCOST; metabolite transporter

Ligand: Palmitoleic acid